Curated lipid reactions of one Saccharomyces cerevisiae S288c enzyme (SwissLipids):

- H2O + 1,2-diacyl-sn-glycero-3-phospho-1D-myo-inositol-3-phosphate => phosphate + 1,2-diacyl-sn-glycero-3-phospho-1D-myo-inositol [RHEA:12317]
- 1 1,2-diacyl-sn-glycero-3-phospho-1D-myo-inositol-4-phosphate + 1 H2O => 1 phosphate + 1 1,2-diacyl-sn-glycero-3-phospho-1D-myo-inositol [RHEA:55653]

Name of this entry: SAC1 (Phosphatidylinositol-3-phosphatase SAC1, P32368), Saccharomyces cerevisiae S288c.